Pathway figure: Crosstalk between hepatitis C virus and autophagy
Paper: Hepatitis C virus comes for dinner: How the hepatitis C virus interferes with autophagy. Daniela Ploen, et al. World J Gastroenterol. 2015 Jul 28;21(28):8492-8507. PMC4515832, F2

Caption: Schematic model of the crosstalk between hepatitis C virus and autophagy. Hepatitis C virus (HCV) replication occurs in replication complexes that assemble at the ER resulting in ER stress and induction of an unfolded protein response (UPR). The UPR activates three signaling pathways (ATF6, IRE1, PERK) and finally autophagy. In addition the UPR can be triggered by NS4B through activation of the IRE1 and ATF6 pathway as NS4B interferes with Ca2+ homeostasis resulting in elevated reactive oxidant species (ROS). Elevated ROS levels trigger phosphorylation of p62 on Ser351 (p-p62) following subsequent activation of Nrf2. NS4B further forms a complex with Rab5, Vps34 and Beclin-1 stimulating an autophagic response. In addition the human immunity-associated GTPase family M (IRGM) protein interacts with NS3/4A and the autophagosomal protein Atg5, Atg10 and LC3 that trigger autophagy. Activation of autophagy favors HCV replication and plays a crucial role in release of viral particles. Here, the interaction of TIP47 and activated Rab9 (aRab9) to the particles is essential. Moreover, HCV-induced autophagy impairs innate immunity and favors cell survival via inhibition of apoptosis.
